RSF2 (SGD:S000003888)
GO-CAM causal activity model. Organism: Saccharomyces cerevisiae S288C.

Annotated activities:
- RSF2 acts in regulation of DNA-templated transcription [PMID 16208474]
- RSF2 has sequence-specific DNA binding [PMID 19111667]
- RSF2 has zinc ion binding [PMID 30358795]
Other statements:
- RSF2 (located in cytoplasm) [PMID 22842922]
- RSF2 (located in nucleus) [PMID 22842922]